Organism: Homo sapiens
Source: UniProt tissue, tissue

Members (3):
- COMMD5, KCTD12, PLCL1

Category: Adult organs